Automatic matches of the figure's words to Homo sapiens gene names (unchecked): NQO1, IL1B, KEAP1, AIM2, SOX9, EGFR

Caption: The general mechanism for calycosin-treated osteoarthritis, gouty arthritis, and rheumatoid arthritis. Calycosin in osteoarthritis interferes with cell apoptosis and inflammation, respectively, by suppressing the PI3K/Akt/FoxO1 pathway and inhibiting p65 phosphorylation. Also, it maintains the balance of cartilage synthesis and degradation by regulating type II collagen, Sox-9, COX-2, and EGFR molecules. In gouty arthritis, calycosin inhibits NF-κB while activating p62/Keap1 pathways to prevent subsequent AIM2 inflammasomes-induced inflammatory responses. In rheumatoid arthritis, calycosin mainly activates the p62/Nrf2 pathway to up-regulate antioxidant enzymes’ expression against inflammation, including HO-1 and NQO-1. It also inhibits JNK and IKK α/β to reduce the production of inflammatory cytokines, IL-1β, IL-6, etc. AIM2—absent in melanoma 2; ARE—antioxidant response element; COX-2—cyclooxygenase-2; EGFR—epidermal growth factor receptor; FoxO1—forkhead box O1; GA—gouty arthritis; HO-1—heme oxygenase-1; IKK—IκB kinase; IL—interleukin; JNK—c-Jun N-terminal kinase; Keap1—Kelch-like ECH-associated protein 1; NQO-1—NAD(P)H dehydrogenase quinone 1; Nrf2—nuclear factor-erythroid 2-related factor 2; OA—osteoarthritis; PI3K/Akt—phosphatidylinositol three kinase serine/threonine kinase; RA—rheumatoid arthritis; and Sox-9—SRY-Box Transcription Factor 9. The red upward arrows indicate increases, the green downward arrows indicate decreases, and cross marks represent inhibition
Paper: Emerging Role of Calycosin in Inflammatory Diseases: Molecular Mechanisms and Potential Therapeutic Applications. Tongzhan Liu, et al. Biomolecules. 2025 Dec;15(12). PMC12730483, F4
Pathway figure: General mechanism for calycosin-treated osteoarthritis, gouty arthritis, and rheumatoid arthritis
